Text mining of the figure suggests these Homo sapiens genes: IGL, PRDX2, OFCC1, INS

Caption: Outline of the major pathway for Trp-dependent synthesis and the proposed Trp-independent route. The role proposed for Trp synthase beta (TSB) homologs discussed in the present paper is also shown. For clarity, reactions are simplified to show only the major compounds relevant to synthesis.
Paper: Tryptophan-Independent Indole-3-Acetic Acid Synthesis: Critical Evaluation of the Evidence. Heather M. Nonhebel. Plant Physiol. 2015 Oct;169(2):1001-1005. PMC4587473, F1
Pathway figure: Outline of the major pathway for Trp-dependent  synthesis and the proposed Trp-independent route
